MetaCyc pathway class: Vitamin Biosynthesis

ModelSEED biochemistry holds 420 reactions in this class.

Broader classes: Cofactor, Prosthetic Group, Electron Carrier, and Vitamin Biosynthesis

Narrower classes: 4-amino-2-methyl-5-diphosphomethylpyrimidine biosynthesis; 5,6-Dimethylbenzimidazole Biosynthesis; 6-Hydroxymethyl-Dihydropterin Diphosphate Biosynthesis; 8-Amino-7-oxononanoate Biosynthesis; Adenosylcobalamin de novo Biosynthesis; Adenosylcobalamin Salvage from Cobinamide; Adenosylcobamide Biosynthesis; Aminopropanol Phosphate Biosynthesis; Ascorbate Biosynthesis; Biotin Biosynthesis; cob(II)yrinate a,c-diamide biosynthesis; Cobamide Biosynthesis; Cobamide de novo Biosynthesis; Cobinamide Salvage; Flavin Biosynthesis; Folate Biosynthesis; Folate Transformations; Phosphopantothenate Biosynthesis; Thiamine Biosynthesis; Thiamine Diphosphate Biosynthesis; Thiamine Salvage; Thiazole Biosynthesis; Visual Cycles; Vitamin A Biosynthesis; Vitamin B6 Biosynthesis

Pathways whose reactions all fall in this class (112):
- β-alanine biosynthesis III (1 reactions)
- 11-cis-3-hydroxyretinal biosynthesis (10 reactions)
- 2-methyladeninyl adenosylcobamide biosynthesis from adenosylcobinamide-GDP (3 reactions)
- 4-amino-2-methyl-5-diphosphomethylpyrimidine biosynthesis (2 reactions)
- 4-amino-2-methyl-5-diphosphomethylpyrimidine biosynthesis (yeast) (9 reactions)
- 4-aminobenzoate biosynthesis (3 reactions)
- 4-methylphenyl adenosylcobamide biosynthesis from adenosylcobinamide-GDP (3 reactions)
- 5,6-dimethylbenzimidazole biosynthesis I (aerobic) (6 reactions)
- 5,6-dimethylbenzimidazole biosynthesis II (anaerobic) (4 reactions)
- 5-hydroxybenzimidazolyl adenosylcobamide biosynthesis from adenosylcobinamide-GDP (3 reactions)
- 5-methoxy-6-methylbenzimidazolyl adenosylcobamide biosynthesis from adenosylcobinamide-GDP (3 reactions)
- 5-methoxybenzimidazolyl adenosylcobamide biosynthesis from adenosylcobinamide-GDP (3 reactions)
- 5-methylbenzimidazolyl adenosylcobamide biosynthesis from adenosylcobinamide-GDP (3 reactions)
- 6-hydroxymethyl-dihydropterin diphosphate biosynthesis I (5 reactions)
- 6-hydroxymethyl-dihydropterin diphosphate biosynthesis II (Methanocaldococcus) (7 reactions)
- 6-hydroxymethyl-dihydropterin diphosphate biosynthesis III (Chlamydia) (5 reactions)
- 6-hydroxymethyl-dihydropterin diphosphate biosynthesis IV (Plasmodium) (3 reactions)
- 6-hydroxymethyl-dihydropterin diphosphate biosynthesis V (Pyrococcus) (4 reactions)
- 8-amino-7-oxononanoate biosynthesis I (15 reactions)
- 8-amino-7-oxononanoate biosynthesis II (2 reactions)
- 8-amino-7-oxononanoate biosynthesis III (2 reactions)
- adeninyl adenosylcobamide biosynthesis from adenosylcobinamide-GDP (3 reactions)
- adenosylcobalamin biosynthesis from adenosylcobinamide-GDP I (3 reactions)
- adenosylcobalamin biosynthesis from adenosylcobinamide-GDP II (4 reactions)
- adenosylcobalamin biosynthesis I (anaerobic) (48 reactions)
- adenosylcobalamin biosynthesis II (aerobic) (40 reactions)
- adenosylcobalamin salvage from cobalamin (6 reactions)
- adenosylcobinamide-GDP biosynthesis from cobyrinate a,c-diamide (8 reactions)
- adenosylcobinamide-GDP salvage from cobinamide I (5 reactions)
- adenosylcobinamideGDP salvage from cobinamide II (6 reactions)
- aminopropanol phosphate biosynthesis I (2 reactions)
- aminopropanol phosphate biosynthesis II (5 reactions)
- base-degraded thiamine salvage (2 reactions)
- benzimidazolyl adenosylcobamide biosynthesis from adenosylcobinamide-GDP (3 reactions)
- biotin biosynthesis from 8-amino-7-oxononanoate I (5 reactions)
- biotin biosynthesis from 8-amino-7-oxononanoate II (5 reactions)
- biotin biosynthesis I (20 reactions)
- biotin biosynthesis II (7 reactions)
- cob(II)yrinate a,c-diamide biosynthesis I (early cobalt insertion) (21 reactions)
- cob(II)yrinate a,c-diamide biosynthesis II (late cobalt incorporation) (13 reactions)
- cobalamin salvage (eukaryotic) (9 reactions)
- coenzyme A biosynthesis I (prokaryotic) (4 reactions)
- D-mannose degradation (1 reactions)
- dehydro-D-arabinono-1,4-lactone biosynthesis (13 reactions)
- flavin biosynthesis I (bacteria and plants) (9 reactions)
- flavin biosynthesis II (archaea) (12 reactions)
- flavin biosynthesis III (fungi) (11 reactions)
- flavin biosynthesis IV (mammalian) (2 reactions)
- folate polyglutamylation (7 reactions)
- folate transformations I (24 reactions)
- folate transformations II (22 reactions)
- formate assimilation into 5,10-methylenetetrahydrofolate (6 reactions)
- GDP-L-galactose biosynthesis (2 reactions)
- glutamate removal from folates (2 reactions)
- glycine biosynthesis I (2 reactions)
- hydroxymethylpyrimidine salvage (2 reactions)
- L-alanine biosynthesis III (2 reactions)
- L-ascorbate biosynthesis I (L-galactose pathway) (10 reactions)
- L-ascorbate biosynthesis II (L-gulose pathway) (6 reactions)
- L-ascorbate biosynthesis III (6 reactions)
- L-ascorbate biosynthesis IV (9 reactions)
- L-ascorbate biosynthesis V (12 reactions)
- L-ascorbate biosynthesis VI (engineered pathway) (11 reactions)
- mannitol biosynthesis (1 reactions)
- N10-formyl-tetrahydrofolate biosynthesis (18 reactions)
- phenyl adenosylcobamide biosynthesis from adenosylcobinamide-GDP (3 reactions)
- phosphopantothenate biosynthesis I (6 reactions)
- phosphopantothenate biosynthesis II (5 reactions)
- phosphopantothenate biosynthesis III (archaebacteria) (4 reactions)
- phylloquinol biosynthesis (5 reactions)
- pyridoxal 5'-phosphate biosynthesis I (7 reactions)
- pyridoxal 5'-phosphate biosynthesis II (1 reactions)
- pyridoxal 5'-phosphate salvage I (5 reactions)
- pyridoxal 5'-phosphate salvage II (plants) (9 reactions)
- retinoate biosynthesis I (4 reactions)
- retinoate biosynthesis II (3 reactions)
- retinol biosynthesis (9 reactions)
- superpathway of adenosylcobalamin salvage from cobinamide I (8 reactions)
- superpathway of adenosylcobalamin salvage from cobinamide II (9 reactions)
- superpathway of coenzyme A biosynthesis I (bacteria) (11 reactions)
- superpathway of pyridoxal 5'-phosphate biosynthesis and salvage (11 reactions)
- superpathway of tetrahydrofolate biosynthesis (12 reactions)
- superpathway of tetrahydrofolate biosynthesis and salvage (16 reactions)
- superpathway of thiamine diphosphate biosynthesis I (14 reactions)
- superpathway of thiamine diphosphate biosynthesis II (13 reactions)
- superpathway of thiamine diphosphate biosynthesis III (eukaryotes) (8 reactions)
- tetrahydrofolate biosynthesis (4 reactions)
- tetrahydrofolate salvage from 5,10-methenyltetrahydrofolate (4 reactions)
- tetrapyrrole biosynthesis I (from glutamate) (8 reactions)
- the visual cycle (insects) (10 reactions)
- the visual cycle I (vertebrates) (13 reactions)
- the visual cycle II (molluscs) (4 reactions)
- thiamine diphosphate biosynthesis I (E. coli) (2 reactions)
- thiamine diphosphate biosynthesis II (Bacillus) (2 reactions)
- thiamine diphosphate biosynthesis III (Staphylococcus) (3 reactions)
- thiamine diphosphate biosynthesis IV (eukaryotes) (3 reactions)
- thiamine formation from pyrithiamine and oxythiamine (yeast) (6 reactions)
- thiamine salvage I (2 reactions)
- thiamine salvage II (5 reactions)
- thiamine salvage III (1 reactions)
- thiamine salvage IV (yeast) (7 reactions)
- thiamine triphosphate metabolism (2 reactions)
- thiazole biosynthesis I (facultative anaerobic bacteria) (10 reactions)
- thiazole biosynthesis II (aerobic bacteria) (9 reactions)
- thiazole biosynthesis III (eukaryotes) (3 reactions)
- UDP-α-D-galacturonate biosynthesis I (from UDP-D-glucuronate) (1 reactions)
- UDP-α-D-glucose biosynthesis I (4 reactions)
- UDP-α-D-glucuronate biosynthesis (from UDP-glucose) (2 reactions)
- vitamin D3 biosynthesis (6 reactions)
- vitamin E biosynthesis (tocopherols) (8 reactions)
- vitamin E biosynthesis (tocotrienols) (6 reactions)
- vitamin K-epoxide cycle (6 reactions)